p15-Cell cycle G1/S
KEGG network element N00090, Homo sapiens
Type: Reference

[Definition]
(MYC+MAX) -| ZBTB17 => CDKN2B -| (CCND+CDK4/6) -> RB1 // E2F

[Steps]
Step 1: (MYC+MAX) inhibits ZBTB17.
Step 2: ZBTB17 induces expression of CDKN2B.
Step 3: CDKN2B inhibits (CCND+CDK4/6) ((CCND1, CCND2, CCND3)+(CDK4, CDK6)).
Step 4: (CCND+CDK4/6) acts upstream of RB1.
Step 5: RB1 has lost its interaction with E2F (E2F1, E2F2, E2F3).

[Genes]
* MYC; MYC proto-oncogene, bHLH transcription factor (GeneID 4609)
* MAX; MYC associated factor X (GeneID 4149)
* ZBTB17; zinc finger and BTB domain containing 17 (GeneID 7709)
* CDKN2B; cyclin dependent kinase inhibitor 2B (GeneID 1030)
* CCND1; cyclin D1 (GeneID 595)
* CCND2; cyclin D2 (GeneID 894)
* CCND3; cyclin D3 (GeneID 896)
* CDK4; cyclin dependent kinase 4 (GeneID 1019)
* CDK6; cyclin dependent kinase 6 (GeneID 1021)
* RB1; RB transcriptional corepressor 1 (GeneID 5925)
* E2F1; E2F transcription factor 1 (GeneID 1869)
* E2F2; E2F transcription factor 2 (GeneID 1870)
* E2F3; E2F transcription factor 3 (GeneID 1871)

[Network maps]
* Small cell lung cancer (nt06267)
* Cell cycle (cancer) (nt06230)
* Human T-cell leukemia virus 1 (HTLV-1) (nt06160)

[Pathways]
* Cell cycle (hsa04110)

[References]
* Adhikary S and Eilers M. Transcriptional regulation and transformation by Myc proteins. Nat Rev Mol Cell Biol 6:635-45 (2005) doi:10.1038/nrm1703
* Zajac-Kaye M. Myc oncogene: a key component in cell cycle regulation and its implication for lung cancer. Lung Cancer 34 Suppl 2:S43-6 (2001) doi:10.1016/S0169-5002(01)00343-9
